Eugenol
Rattus norvegicus, Comparative Toxicogenomics Database, MeSH D005054

Eugenol results in increased expression of protein:
- Aadat, Abcb10, Abcb1a, Abcc4, Abcg2, Acaa2, Acta2, Actr2, Akr1c13, Aldh3a2, Anpep, Aqp1, Arf4, Aspg, Atp1a1, Atp1b1, Atp5f1b, Atp5me, Atp5mf, Atp5mg, Atp5mk, Atp5pb, Atp6v0a1, Atp6v1c2, Bdh1, Blvra, Canx, Cdhr5, Cisd2, Ckmt1, Col6a1, Col6a2, Comtd1, mt-Co2, Cox4i1, Cox6c, Cox7a2, Cpt1a, Cr1l, Cryab, Cyb5r3, Cyc1, Cyfip1, Cyp2c23, Cyp2e1, Cyp4a3, Cyp4a2, Cyp4a8, Dhrs1, Dhrs7l1, Dpp4, Eloc, Epcam, Ephx2, Ermp1, Fam120a, Fam234a, Fermt2, Fmo1, Fmo3, Fmo4, Folh1, Folr1, G6pc1, Gclm, Ggt1, Gng12, Gsta1, H1f0, H2ac18, H2aj, Hnmt, Hnrnph2, Hsd11b2, Hsd17b11, Igh-6, Inmt, Itga3, Itgb1, Itpr1, Kmo, Krt19, Letm1, Lman2, Lpp, Mal2, Maoa, Mep1a, Mep1b, Mme, Mogs, Mpc2, Mtarc2, Myo1c, Myo1e, Nat8f1, Ncln, mt-Nd2, mt-Nd4, mt-Nd5, Ndufa11, Ndufb11, Ndufb6, Ndufb8, Ndufc2, Nfs1, Nme2, Nnt, Nono, Nsf, Osbpl8, Pdhb, Plvap, Ppic, Ppif, Prelp, Prxl2a, Rac1, Rala, Rer1, Retsat, Rgn, Rpl10, Rpl21, Rpl22, Rpl27a, Rpl36, Rpl4, Rpl6, Rpl7, Rpn2, Rps13, Rps17, Rps25, Rps9, Rras, Sacm1l, Samm50, Sccpdh, Sdhc, Sec23a, Slc12a1, Slc12a4, Slc22a12, Slc22a2, Slc22a6, Slc22a8, Slc23a1, Slc25a1, Slc25a10 (PMID 39793947)
- Slc25a11, Slc25a15, Slc25a20, Slc25a4, Slc25a5, Slc26a1, Slc27a2, Slc34a1, Slc34a3, Slc3a1, Slc4a1, Slc5a1, Slc5a8, Slc6a18, Slc6a19, Ssr1, Stt3b, Tagln, Tha1, Timm13, Tmem109, Tmem33, Tomm22, Trpv4, Ugt1a1, Umod, Uqcrq, Vdac2, Vdac3 (PMID 39793947)
- Gsta2 (PMID 8406240)

Eugenol results in decreased expression of protein:
- Abhd11, Abracl, Acmsd, Acsm3, Actg1, Adam22, Adh5, Ahsg, Akr1b1, Akr7a2, Anp32e, Apeh, Apoa1, Atp5pf, Atp6v0d2, Ca3, Calb1, Calm1, Cat, Cdc42bpb, Ces1e, Coa7, Comt, Cotl1, Ctsh, Ctss, Cycs, Decr1, Emilin1, Fabp3, Ftl1, Gatm, Gm2a, Gns, Gsr, Hp, Itpa, Lgmn, Me1, Mir100hgl, Mup4l1, Ndufab1, Npl, Obp3, Pef1, Plcb1, Psap, Psma3, Rab18, Rida, Rps18, S100a6, Scpep1, Serpina3c, Slirp, Snu13, Timm8a1, Twf1, Ywhae (PMID 39793947)

Eugenol analog results in decreased activity of protein:
- Gsta2, Gsta3, Gstm1, Gstm2, Gstp1 (PMID 8620581)

Eugenol results in increased activity of protein:
- Mtor (PMID 36007673)
- Trpa1 (PMID 22426238)

Eugenol results in increased expression of mRNA:
- Pik3r1, Slc2a4 (PMID 20724125)

Eugenol results in decreased activity of protein:
- Cat (PMID 36007673)

Interactions in context:
- Eugenol inhibits the reaction [Chlorpyrifos results in decreased expression of ACHE protein] (PMID 32096903)
- Eugenol inhibits the reaction [Streptozocin results in decreased expression of ALB protein] (PMID 38047382)
- Eugenol inhibits the reaction [Chlorpyrifos results in increased expression of CASP3 protein] (PMID 32096903)
- Eugenol inhibits the reaction [Doxorubicin results in increased expression of CASP3 protein] (PMID 21656368)
- Eugenol inhibits the reaction [Acetic Acid results in increased activity of CAT protein] (PMID 33245926)
- Eugenol inhibits the reaction [Chlorpyrifos results in decreased expression of CAT protein] (PMID 32096903)
- Eugenol inhibits the reaction [metanil yellow results in decreased activity of CAT protein] (PMID 30738991)
- Eugenol inhibits the reaction [Methylnitronitrosoguanidine results in increased expression of CCNB1 mRNA] (PMID 19851710)
- Eugenol inhibits the reaction [Methylnitronitrosoguanidine results in increased expression of CCND1 mRNA] (PMID 19851710)
- Eugenol inhibits the reaction [Methylnitronitrosoguanidine results in decreased expression of CDKN1A protein] (PMID 19851710)
- Eugenol inhibits the reaction [Thioacetamide results in increased expression of CYP2E1 protein] (PMID 20036707)
- [2,3,4,5-Tetrahydro-7,8-dihydroxy-1-phenyl-1H-3-benzazepine binds to and results in increased activity of DRD1 protein] which results in increased susceptibility to Eugenol (PMID 9537685)
- Eugenol inhibits the reaction [Methylnitronitrosoguanidine results in increased expression of FLT1 mRNA] (PMID 20434464)
- Eugenol inhibits the reaction [Methylnitronitrosoguanidine results in decreased expression of GADD45A mRNA] (PMID 19851710)
- Eugenol inhibits the reaction [metanil yellow results in increased activity of GOT1 protein] (PMID 30738991)
- Eugenol inhibits the reaction [metanil yellow results in increased activity of GPT protein] (PMID 30738991)
- Eugenol inhibits the reaction [Streptozocin results in increased expression of GPT protein] (PMID 38047382)
- Eugenol inhibits the reaction [Methylnitronitrosoguanidine results in increased expression of IKBKB protein] (PMID 19851710)
- Eugenol inhibits the reaction [Thioacetamide results in increased activity of IL6 protein] (PMID 20036707)
- Eugenol inhibits the reaction [Methylnitronitrosoguanidine results in increased expression of and results in increased activity of MMP2 protein] (PMID 20434464)
- Eugenol inhibits the reaction [Methylnitronitrosoguanidine results in increased expression of MMP2 mRNA] (PMID 20434464)
- Eugenol inhibits the reaction [Methylnitronitrosoguanidine results in increased expression of and results in increased activity of MMP9 protein] (PMID 20434464)
- Eugenol inhibits the reaction [Methylnitronitrosoguanidine results in increased expression of MMP9 mRNA] (PMID 20434464)
- Eugenol inhibits the reaction [Acetic Acid results in increased activity of MPO protein] (PMID 33245926)
- Eugenol inhibits the reaction [Thioacetamide results in increased activity of MPO protein] (PMID 20036707)
- Eugenol inhibits the reaction [Methylnitronitrosoguanidine results in increased expression of NFKB1 mRNA] (PMID 19851710)
- Eugenol inhibits the reaction [Methylnitronitrosoguanidine results in increased expression of NFKB1 protein] (PMID 19851710)
- Eugenol inhibits the reaction [Methylnitronitrosoguanidine results in decreased expression of NFKBIA mRNA] (PMID 19851710)
- Eugenol inhibits the reaction [Methylnitronitrosoguanidine results in decreased expression of NFKBIA protein] (PMID 19851710)
- Eugenol inhibits the reaction [Methylnitronitrosoguanidine results in increased expression of NFKBIA protein modified form] (PMID 19851710)
- Eugenol inhibits the reaction [P2RX3 protein affects the activity of Adenosine Triphosphate] (PMID 19967073)
- Eugenol inhibits the reaction [Methylnitronitrosoguanidine results in increased expression of PCNA mRNA] (PMID 19851710)
- Eugenol inhibits the reaction [Methylnitronitrosoguanidine results in increased expression of PCNA protein] (PMID 19851710)
- Eugenol inhibits the reaction [Thioacetamide results in increased expression of PTGS2] (PMID 20036707)
- Eugenol inhibits the reaction [Thioacetamide results in increased expression of PTGS2 protein] (PMID 20036707)
- Eugenol inhibits the reaction [Methylnitronitrosoguanidine results in decreased expression of RECK mRNA] (PMID 20434464)
- Eugenol inhibits the reaction [Methylnitronitrosoguanidine results in decreased expression of RECK protein] (PMID 20434464)
- Eugenol inhibits the reaction [Methylnitronitrosoguanidine results in increased expression of RELA mRNA] (PMID 19851710)
- Eugenol inhibits the reaction [Methylnitronitrosoguanidine results in increased expression of RELA protein] (PMID 19851710)
- Eugenol inhibits the reaction [Methylnitronitrosoguanidine results in decreased expression of TIMP2 mRNA] (PMID 20434464)
- Eugenol inhibits the reaction [Methylnitronitrosoguanidine results in decreased expression of TIMP2 protein] (PMID 20434464)
- Eugenol inhibits the reaction [Chlorpyrifos results in increased expression of TNF protein] (PMID 32096903)
- Eugenol inhibits the reaction [Thioacetamide results in increased activity of TNF protein] (PMID 20036707)
- Eugenol inhibits the reaction [Methylnitronitrosoguanidine results in decreased expression of TP53 protein] (PMID 19851710)
- [2-(1,3-dimethyl-2,6-dioxo-1,2,3,6-tetrahydro-7H-purin-7-yl)-N-(4-isopropylphenyl)acetamide binds to and results in decreased activity of TRPA1 protein] which results in decreased susceptibility to Eugenol (PMID 22426238)
- Eugenol binds to and results in increased activity of TRPV3 protein (PMID 20086034)
- [Eugenol binds to and results in increased activity of TRPV3 protein] which results in increased transport of Calcium (PMID 20086034)
- UGT2B15 protein results in increased metabolism of Eugenol (PMID 7574722)

Effects on cell and tissue processes:
- Eugenol inhibits the reaction [Chlorpyrifos results in increased apoptotic process], in Liver (PMID 32096903)
- Eugenol inhibits the reaction [Streptozocin results in increased apoptotic process], in Spermatozoa (PMID 38047382)
- Eugenol inhibits the reaction [Streptozocin results in increased apoptotic process], in Testis (PMID 38047382)
- Eugenol inhibits the reaction [Arsenic Trioxide results in decreased calcium ion homeostasis], in Heart (PMID 28494415)
- Eugenol inhibits the reaction [[Arsenic Trioxide results in decreased calcium ion homeostasis] which results in increased abundance of Calcium], in Heart (PMID 28494415)
- Eugenol results in decreased catalase activity, in Testis (PMID 36007673)
- Eugenol results in decreased catalase activity, in Kidney (PMID 39793947)
- [Eugenol results in decreased catalase activity] which results in decreased activity of CAT protein, in Kidney (PMID 39793947)
- Acetylcysteine inhibits the reaction [Eugenol results in increased cell death], in Cells, Cultured, Hepatocytes (PMID 1991333)
- diethyl maleate promotes the reaction [Eugenol results in increased cell death], in Cells, Cultured, Hepatocytes (PMID 1991333)
- Eugenol results in increased cell death, in Cells, Cultured, Hepatocytes (PMID 1991333)
- Eugenol affects chloride ion homeostasis, in Serum (PMID 39793947)
- [Eugenol affects chloride ion homeostasis] which results in increased abundance of Chlorides, in Serum (PMID 39793947)
- Eugenol inhibits the reaction [Streptozocin results in increased collagen fibril organization], in Testis (PMID 38047382)
- Eugenol inhibits the reaction [Streptozocin results in increased collagen fibril organization], in Epididymis (PMID 38047382)
- Eugenol affects creatinine metabolic process, in Serum (PMID 39793947)
- [Eugenol affects creatinine metabolic process] which results in decreased abundance of Creatinine, in Serum (PMID 39793947)
- Eugenol inhibits the reaction [[Streptozocin results in increased detection of oxidative stress] which results in decreased abundance of Glutathione], in Testis (PMID 38047382)
- Eugenol inhibits the reaction [[Streptozocin results in increased detection of oxidative stress] which results in increased abundance of Malondialdehyde], in Testis (PMID 38047382)
- Eugenol inhibits the reaction [Streptozocin results in increased DNA catabolic process, endonucleolytic], in Testis (PMID 38047382)
- Eugenol inhibits the reaction [[Arsenic Trioxide results in decreased glutathione transferase activity] which results in increased glutathione derivative biosynthetic process], in Heart (PMID 28494415)
- Eugenol affects the reaction [[Acetic Acid affects glutathione metabolic process] which results in decreased abundance of Glutathione], in Gastric Mucosa (PMID 33245926)
- Eugenol inhibits the reaction [Arsenic Trioxide affects glutathione metabolic process], in Heart (PMID 28494415)
- Eugenol inhibits the reaction [[Arsenic Trioxide affects glutathione metabolic process] which results in decreased abundance of Glutathione], in Heart (PMID 28494415)
- Eugenol inhibits the reaction [Arsenic Trioxide results in decreased glutathione transferase activity], in Heart (PMID 28494415)
- Eugenol results in increased glutathione transferase activity, in Kidney (PMID 39793947)
- Eugenol inhibits the reaction [[Chlorpyrifos affects lipid catabolic process] which results in increased abundance of Malondialdehyde], in Liver (PMID 32096903)
- Eugenol affects lipid oxidation, in Kidney (PMID 39793947)
- [Eugenol affects lipid oxidation] which results in decreased abundance of Malondialdehyde, in Kidney (PMID 39793947)
- Eugenol inhibits the reaction [Arsenic Trioxide results in increased lipid oxidation], in Heart (PMID 28494415)
- Eugenol inhibits the reaction [[Arsenic Trioxide results in increased lipid oxidation] which results in increased abundance of Malondialdehyde], in Heart (PMID 28494415)
- Eugenol inhibits the reaction [[Arsenic Trioxide results in increased lipid oxidation] which results in increased abundance of Thiobarbituric Acid Reactive Substances], in Heart (PMID 28494415)
- Eugenol inhibits the reaction [metanil yellow results in increased necrotic cell death], in Liver, Hepatocytes (PMID 30738991)
- Eugenol inhibits the reaction [metanil yellow results in increased necrotic cell death], in Kidney Glomerulus, Kidney Tubules (PMID 30738991)
- Eugenol inhibits the reaction [[metanil yellow results in increased negative regulation of catalase activity] which results in decreased activity of CAT protein], in Liver, Kidney (PMID 30738991)
- Eugenol inhibits the reaction [Arsenic Trioxide results in increased negative regulation of heart rate], in Heart (PMID 28494415)
- Eugenol inhibits the reaction [metanil yellow results in increased negative regulation of superoxide dismutase activity], in Liver, Kidney (PMID 30738991)
- Eugenol affects nitric oxide metabolic process, in Kidney (PMID 39793947)
- [Eugenol affects nitric oxide metabolic process] which results in increased abundance of Nitric Oxide, in Kidney (PMID 39793947)
- Eugenol inhibits the reaction [Arsenic Trioxide results in decreased positive regulation of ATPase-coupled calcium transmembrane transporter activity], in Heart (PMID 28494415)
- Eugenol promotes the reaction [gamma-Aminobutyric Acid results in increased positive regulation of GABA-A receptor activity], in Oocytes (PMID 10361687)
- Eugenol inhibits the reaction [Arsenic Trioxide results in decreased positive regulation of glutathione peroxidase activity], in Heart (PMID 28494415)
- Eugenol inhibits the reaction [Arsenic Trioxide results in decreased positive regulation of P-type sodium:potassium-exchanging transporter activity], in Heart (PMID 28494415)
- Eugenol affects potassium ion homeostasis, in Serum (PMID 39793947)
- [Eugenol affects potassium ion homeostasis] which results in increased abundance of Potassium, in Serum (PMID 39793947)
- Eugenol inhibits the reaction [Arsenic Trioxide results in decreased potassium ion homeostasis], in Heart (PMID 28494415)
- Eugenol inhibits the reaction [[Arsenic Trioxide results in decreased potassium ion homeostasis] which results in decreased abundance of Potassium], in Heart (PMID 28494415)
- Eugenol results in decreased protein oxidation, in Kidney (PMID 39793947)
- Eugenol results in decreased P-type sodium:potassium-exchanging transporter activity, in Kidney (PMID 39793947)
- Eugenol inhibits the reaction [Arsenic Trioxide results in increased response to arsenic-containing substance], in Heart (PMID 28494415)
- Eugenol inhibits the reaction [[Arsenic Trioxide results in increased response to arsenic-containing substance] which results in increased abundance of Arsenic], in Heart (PMID 28494415)
- Eugenol affects sodium ion homeostasis, in Serum (PMID 39793947)
- [Eugenol affects sodium ion homeostasis] which results in increased abundance of Sodium, in Serum (PMID 39793947)
- Eugenol inhibits the reaction [Arsenic Trioxide results in decreased sodium ion homeostasis], in Heart (PMID 28494415)
- Eugenol inhibits the reaction [[Arsenic Trioxide results in decreased sodium ion homeostasis] which results in increased abundance of Sodium], in Heart (PMID 28494415)
- Eugenol inhibits the reaction [Streptozocin results in decreased spermatogenesis], in Epididymis (PMID 38047382)
- Eugenol inhibits the reaction [Streptozocin results in decreased sperm motility], in Epididymis (PMID 38047382)
- Eugenol results in decreased sperm motility, in Epididymis (PMID 36007673)
- Eugenol inhibits the reaction [Acetic Acid results in increased superoxide dismutase activity], in Gastric Mucosa (PMID 33245926)
- [Eugenol results in decreased testosterone biosynthetic process] which results in decreased abundance of Testosterone, in Testis, Serum (PMID 36007673)
- Eugenol affects urate metabolic process, in Serum (PMID 39793947)
- [Eugenol affects urate metabolic process] which results in decreased abundance of Uric Acid, in Serum (PMID 39793947)
- Eugenol affects urea metabolic process, in Serum (PMID 39793947)
- [Eugenol affects urea metabolic process] which results in decreased abundance of Urea, in Serum (PMID 39793947)
